Malonyl-CoA biosynthesis in Chlorobium limicola (strain DSM 245 / NBRC 103803 / 6330)

Class: Lipid metabolism

Sub-pathway: malonyl-CoA from acetyl-CoA
Step 1 of 1: Acetyl-coenzyme A carboxylase carboxyl transferase subunit alpha, gene accA (Clim_0202), UniProt B3EER8, EC 2.1.3.15
  N(6)-carboxybiotinyl-L-lysyl-[protein] + acetyl-CoA = N(6)-biotinyl-L-lysyl-[protein] + malonyl-CoA [RHEA:54728]
  Location: Cytoplasm
  Function: Component of the acetyl coenzyme A carboxylase (ACC) complex. First, biotin carboxylase catalyzes the carboxylation of biotin on its carrier protein (BCCP) and then the CO(2) group is transferred by the carboxyltransferase to acetyl-CoA to form malonyl-CoA.
  Evidence for the pathway: by sequence model
Step 1 of 1: Acetyl-coenzyme A carboxylase carboxyl transferase subunit beta, gene accD (Clim_0403), UniProt B3EFW3, EC 2.1.3.15
  N(6)-carboxybiotinyl-L-lysyl-[protein] + acetyl-CoA = N(6)-biotinyl-L-lysyl-[protein] + malonyl-CoA [RHEA:54728]
  Cofactors: Zn(2+)
  Location: Cytoplasm
  Evidence for the pathway: by sequence model
